gedatolisib
Homo sapiens, Comparative Toxicogenomics Database, MeSH C549060

Interactions in context:
- gedatolisib inhibits the reaction [PIK3CA protein modified form results in increased expression of CCNE2 mRNA] (PMID 27542212)
- gedatolisib inhibits the reaction [PIK3CA protein modified form results in decreased expression of CCNG2 mRNA] (PMID 27542212)
- gedatolisib inhibits the reaction [PIK3CA protein modified form results in increased expression of ENDOD1 mRNA] (PMID 27542212)
- gedatolisib inhibits the reaction [PIK3CA protein modified form results in decreased expression of HBP1 mRNA] (PMID 27542212)
- gedatolisib inhibits the reaction [PIK3CA protein modified form results in increased expression of PPP2R1B mRNA] (PMID 27542212)
